Automatic matches of the figure's words to Homo sapiens gene names (unchecked): OGT, PGM3, UAP1, OGA
Automatic matches of the figure's words to Mus musculus gene names (unchecked): Ogt, Hk, Pgm3, Uap1, Oga

Caption: O-GlcNAc cycling scheme. Upon entry in cells, glucose is rapidly phosphorylated to glucose-6-phosphate (Glucose-6P) by hexokinase (HK). Glucose-6P is isomerized by phosphoglucose isomerase (PGI), producing fructose-6-phosphate (Fructose-6P), a substrate for both phosphofructokinase (PFK) of the glycolytic pathway or glucosamine-fructose amino transferase (GFAT), the rate-limiting reaction of the hexosamine biosynthetic pathway (HBP). GFAT requires glutamine (Gln) as the amine donor for generating glucosamine-6-phosphate (GlcN-6P), which is then N-acetylated by glucosamine-6-phosphate N-acetyltransferase (GNA1), producing N-acetyl-glucosamine-6-phosphate (GlcNAc-6P). This step requires acetyl-CoA as the acetyl donor. GlcNAc-6P is transformed in GlcNAc-1P by phosphoacetylglucosamine mutase (PGM3). Using UTP as the nucleotide donor, UDP-N-acetylglucosamine pyrophosphorylase (UAP1) produces uridine-diphosphate N-acetyl glucosamine (UDP-GlcNAc). This molecule is the substrate of O-GlcNAc transferase (OGT) for protein O-GlcNAcylation by adding O-linked GlcNAc moieties at serine or threonine residues of target proteins. O-GlcNAcase (OGA) removes GlcNAc residues, counteracting OGT activity.
Paper: O-GlcNAcylation in Renal (Patho)Physiology. Rodrigo P. Silva-Aguiar, et al. Int J Mol Sci. 2022 Oct;23(19):11260. PMC9569498, F1
Pathway figure: O-GlcNAcylation in Renal (Patho)Physiology
